Kluyveromyces_marxianus-GEM: Other reactions
Organism: Kluyveromyces marxianus
101 reactions and 110 genes.

1. (3R)-3-Hydroxyacyl-CoA hydro-lyase, EC 4.2.1.17
   (3R)-3-hydroxyacyl-CoA <-> cis-2,3-dehydroacyl-CoA + H2O  (cytoplasm)
   Genes: FOX2 [KLMA_70426]

2. 1-Phosphatidyl-1D-myo-inositol 3,4-bisphosphate 3-phosphohydrolase, EC 3.1.3.64
   1-phosphatidyl-1D-myo-inositol 3,4-bisphosphate + H2O <-> 1-phosphatidyl-1D-myo-inositol 4-phosphate + phosphate  (cytoplasm)
   Genes: SAC1 [KLMA_30028] or YMR1 [KLMA_70102]

3. 1,2-Diacyl-sn-glycerol acylhydrolase, EC 3.1.1.3
   1,2-diacyl-sn-glycerol + H2O -> 2-acylglycerol + fatty acid  (endoplasmic Reticulum)
   Genes: ATG15 [KLMA_30505] or KLMA_60413 or KLMA_60415 or KLMA_60426 or LDH1 [KLMA_10741] or TGL2 [KLMA_10124] or TGL3 [KLMA_10508] or TGL4 [KLMA_10402]

4. 2-acylglycerol[r]+acyl-CoA[r] => coenzyme A[r]+diglyceride[r]
   2-acylglycerol + acyl-CoA -> coenzyme A + diglyceride  (endoplasmic Reticulum)
   Genes: DGA1 [KLMA_20208]

5. 1D-myo-inositol 1,4,5-trisphosphate[c]+2 ATP[c] => 2 ADP[c]+myo-inositol 1,3,4,5,6-pentakisphosphate[c]
   1D-myo-inositol 1,4,5-trisphosphate + 2 ATP -> 2 ADP + 2 H+ + myo-inositol 1,3,4,5,6-pentakisphosphate  (cytoplasm)
   Genes: ARG82 [KLMA_50536]

6. 2 2-oxoglutarate[c]+2 oxygen[c]+protein N6,N6-dimethyl-L-lysine[c] => 2 carbon dioxide[c]+2 formaldehyde[c]+protein lysine[c]+2 succinate[c]
   2 2-oxoglutarate + 2 oxygen + protein N6,N6-dimethyl-L-lysine -> 2 carbon dioxide + 2 formaldehyde + protein lysine + 2 succinate  (cytoplasm)
   Genes: JHD1 [KLMA_40344]

7. 2-dehydropantoate formaldehyde-lyase (3-methyl-2-oxobutanoate-forming), EC 2.1.2.11, 4.1.2.12
   2-dehydropantoate <-> 3-methyl-2-oxobutanoate + formaldehyde  (cytoplasm)
   Genes: ECM31 [KLMA_10804]

8. 2 ATP[c]+bicarbonate[c]+ammonium[c]<=> 2 ADP[c]+carbamoyl phosphate[c]+phosphate[c], EC 6.3.5.5
   ammonium + 2 ATP + bicarbonate <-> 2 ADP + carbamoyl phosphate + 2 H+ + phosphate  (cytoplasm)
   Genes: CPA1 [KLMA_60286] or CPA2 [KLMA_80178] or URA2 [KLMA_60037]

9. 2 ATP[m]+bicarbonate[m]+ammonium[m]<=>2 ADP[m]+carbamoyl phosphate[m]+phosphate[m], EC 6.3.5.5
   ammonium + 2 ATP + bicarbonate <-> 2 ADP + carbamoyl phosphate + 2 H+ + phosphate  (mitochondrion)
   Genes: CPA1 [KLMA_60286] or CPA2 [KLMA_80178] or URA2 [KLMA_60037]

10. 2 H+[c]+2 S-adenosyl-L-methionine[c] + uroporphyrin III[c] => 2 S-adenosyl-L-homocysteine[c]+sirohydrochlorin[c]
   2 H+ + 2 S-adenosyl-L-methionine + uroporphyrin III -> 2 S-adenosyl-L-homocysteine + sirohydrochlorin  (cytoplasm)
   Genes: MET1 [KLMA_30250]

11. S-Adenosyl-L-methionine:2-(3-carboxy-3-aminopropyl)-L-histidine methyltransferase, EC 2.1.1.98
   2-(3-amino-3-carboxypropyl)-L-histidine + S-adenosyl-L-methionine <-> 2-[3-carboxy-3-(methylammonio)propyl]-L-histidine + H+ + S-adenosyl-L-homocysteine  (cytoplasm)
   Genes: DPH5 [KLMA_40290]

12. S-Adenosyl-L-methionine:2-(3-carboxy-3-aminopropyl)-L-histidine methyltransferase, EC 2.1.1.98
   2-[3-carboxy-3-(methylammonio)propyl]-L-histidine + S-adenosyl-L-methionine <-> H+ + peptide 2-[3-carboxy-3-(dimethylammonio)propyl]-L-histidine + S-adenosyl-L-homocysteine  (cytoplasm)
   Genes: DPH5 [KLMA_40290]

13. 2-acylglycerol acylhydrolase, EC 3.1.1.23
   2-acylglycerol + H2O -> fatty acid + glycerol  (cytoplasm)
   Genes: YJU3 [KLMA_50217]

14. acyl-CoA synthesis
   ATP + coenzyme A + fatty acid <-> acyl-CoA + AMP + diphosphate + H+  (cytoplasm)
   Genes: FAA1 [KLMA_30088] or FAA2 [KLMA_70312]

15. 2-Aminoacrylate aminohydrolase, EC 4.3.1.17
   dehydroalanine + H2O -> ammonium + pyruvate  (cytoplasm)
   Genes: CHA1 [KLMA_10018] or SDL1 [KLMA_20637]

16. D-alanine:oxygen oxidoreductase (deaminating), EC 1.4.3.3, 1.4.3.19
   D-alanine + H2O + oxygen <-> ammonium + hydrogen peroxide + pyruvate  (cytoplasm)
   Genes: DAO1 [KLMA_10437] or dao1 [KLMA_20774] or dao1 [KLMA_30640]

17. pyruvate carboxy-lyase (acetaldehyde-forming), EC 4.1.1.1
   H+ + pyruvate -> acetaldehyde + carbon dioxide  (cytoplasm)
   Genes: PDC1 [KLMA_60075]

18. 2-Aminoacrylate aminohydrolase, EC 4.3.1.17
   dehydroalanine + H2O -> ammonium + pyruvate  (mitochondrion)
   Genes: CHA1 [KLMA_10018] or SDL1 [KLMA_20637]

19. pyruvate:[dihydrolipoyllysine-residue acetyltransferase]-lipoyllysine 2-oxidoreductase (decarboxylating, acceptor-acetylating), EC 1.2.4.1
   enzyme N6-(lipoyl)lysine + H+ + pyruvate -> [dihydrolipoyllysine-residue acetyltransferase] S-acetyldihydrolipoyllysine + carbon dioxide  (mitochondrion)
   Genes: PDB1 [KLMA_20278] and PDA1 [KLMA_20172]

20. pyruvate:NAD+ 2-oxidoreductase (CoA-acetylating);, EC 1.2.4.1, 1.8.1.4, 2.3.1.12
   coenzyme A + NAD + pyruvate -> acetyl-CoA + carbon dioxide + NADH  (mitochondrion)
   Genes: PDB1 [KLMA_20278] and PDA1 [KLMA_20172]

21. Acetyl-CoA:carnitine O-acetyltransferase, EC 2.3.1.7
   (R)-carnitine + acetyl-CoA -> coenzyme A + O-acetylcarnitine  (mitochondrion)
   Genes: CAT2 [KLMA_30654] or YAT1 [KLMA_10186] or YAT2 [KLMA_60439]

22. 2-Aminobut-2-enoate aminohydrolase (spontaneous), EC 4.4.1.1, 4.4.1.2, 4.4.1.11
   2-aminobut-2-enoate + H+ + H2O <-> 2-oxobutanoate + ammonium  (cytoplasm)
   Genes: CYS3 [KLMA_20354] or KLMA_80406

23. 2-oxoglutarate[c]+oxygen[c]+protein N6,N6-dimethyl-L-lysine[c] => carbon dioxide[c]+formaldehyde[c]+protein N6-methyl-L-lysine[c]+succinate[c]
   2-oxoglutarate + oxygen + protein N6,N6-dimethyl-L-lysine -> carbon dioxide + formaldehyde + protein N6-methyl-L-lysine + succinate  (cytoplasm)
   Genes: JHD1 [KLMA_40344]

24. 2-oxoglutarate[c]+oxygen[c]+protein N6-methyl-L-lysine[c] => carbon dioxide[c]+formaldehyde[c]+protein lysine[c]+succinate[c]
   2-oxoglutarate + oxygen + protein N6-methyl-L-lysine -> carbon dioxide + formaldehyde + protein lysine + succinate  (cytoplasm)
   Genes: JHD1 [KLMA_40344]

25. 3alpha,7alpha-Dihydroxy-5beta-cholestanate:CoA ligase (AMP-forming), EC 6.2.1.7, 6.2.1.28
   3alpha,7alpha-dihydroxy-5beta-cholestanate + ATP + coenzyme A -> 3alpha,7alpha-dihydroxy-5beta-cholestanoyl-CoA + AMP + diphosphate  (cytoplasm)
   Genes: FAT1 [KLMA_50235]

26. 3alpha,7alpha,26-trihydroxy-5beta-cholestane[c]+NAD[c]<=>3alpha,7alpha-dihydroxy-5beta-cholestan-26-al[c]+H+[c]+NADH[c], EC 1.1.1.1
   3alpha,7alpha,26-trihydroxy-5beta-cholestane + NAD <-> 3alpha,7alpha-dihydroxy-5beta-cholestan-26-al + H+ + NADH  (cytoplasm)
   Genes: ADH1 [KLMA_40102] or ADH2 [KLMA_40220] or ADH3 [KLMA_80306] or ADH4 [KLMA_20158] or ADH4a [KLMA_20005] or SFA1 [KLMA_50315] or adh [KLMA_40624]

27. 4-methyl-2-oxopentanoate decarboxylase
   4-methyl-2-oxopentanoate + H+ -> 3-methylbutanal + carbon dioxide  (cytoplasm)
   Genes: THI3 [KLMA_40053]

28. aldehyde dehydrogenase (isoamyl alcohol, NAD)
   3-methylbutanal + H+ + NADH -> isoamylol + NAD  (cytoplasm)
   Genes: ADH1 [KLMA_40102] or ADH2 [KLMA_40220] or ADH3 [KLMA_80306] or ADH4 [KLMA_20158] or ADH4a [KLMA_20005] or SFA1 [KLMA_50315] or adh [KLMA_40624]

29. alcohol acetyltransferase (isoamyl alcohol)
   acetyl-CoA + isoamylol -> coenzyme A + isoamyl acetate  (cytoplasm)
   Genes: ATF1 [KLMA_30203]

30. isoamyl acetate-hydrolyzing esterase
   H2O + isoamyl acetate -> acetate + H+ + isoamylol  (cytoplasm)
   Genes: IAH1 [KLMA_20604]

31. aldehyde dehydrogenase (isoamyl alcohol, NADP)
   3-methylbutanal + H+ + NADPH -> isoamylol + NADP(+)  (cytoplasm)
   Genes: ADH6 [KLMA_80339]

32. (3R)-3-Hydroxyacyl-CoA:NADP+ oxidoreductase, EC 1.1.1.36
   (3R)-3-hydroxyacyl-CoA + NADP(+) <-> 3-oxoacyl-CoA + H+ + NADPH  (cytoplasm)
   Genes: KLMA_30357

33. D-Arabinose:NADP+ 1-oxidoreductase, EC 1.1.1.117
   D-arabinose + NADP(+) <-> D-arabinono-1,4-lactone + H+ + NADPH  (cytoplasm)
   Genes: ARA1 [KLMA_30577]

34. D-Arabinose:NAD+ 1-oxidoreductase, EC 1.1.1.116, 1.1.1.117
   D-arabinose + NAD <-> D-arabinono-1,4-lactone + H+ + NADH  (cytoplasm)
   Genes: ARA1 [KLMA_30577] or ARA2 [KLMA_40310]

35. S-(hydroxymethyl)glutathione:NADP+ oxidoreductase, EC 1.1.1.284
   NADP(+) + S-(hydroxymethyl)glutathione -> NADPH + S-formylglutathione  (cytoplasm)
   Genes: SFA1 [KLMA_50315] or adh [KLMA_40624]

36. squalene synthase, EC 2.5.1.21
   2 farnesyl diphosphate + H+ + NADPH <-> 2 diphosphate + NADP(+) + squalene  (cytoplasm)
   Genes: ERG9 [KLMA_20722]

37. Acetyl-CoA:carnitine O-acetyltransferase, EC 2.3.1.7
   (R)-carnitine + acetyl-CoA -> coenzyme A + O-acetylcarnitine  (cytoplasm)
   Genes: CAT2 [KLMA_30654] or YAT1 [KLMA_10186] or YAT2 [KLMA_60439]

38. acid phosphatase (secreted)
   FMN + H2O -> phosphate + riboflavin  (extracellular)
   Genes: PHO12 [KLMA_10834] or PHO3 [KLMA_20829]

39. Adenosine 3',5'-bisphosphate 3'-phosphohydrolase, EC 3.1.3.7
   adenosine 3',5'-bismonophosphate + H2O -> AMP + phosphate  (cytoplasm)
   Genes: MET22 [KLMA_60279]

40. aldehyde dehydrogenase (isoamyl alcohol, NAD)
   3-methylbutanal + H+ + NADH -> isoamylol + NAD  (mitochondrion)
   Genes: ADH1 [KLMA_40102] or ADH2 [KLMA_40220] or ADH3 [KLMA_80306] or ADH4 [KLMA_20158] or ADH4a [KLMA_20005] or SFA1 [KLMA_50315] or adh [KLMA_40624]

41. aldehyde dehydrogenase (isobutyl alcohol, NAD)
   H+ + isobutyraldehyde + NADH -> isobutanol + NAD  (cytoplasm)
   Genes: ADH1 [KLMA_40102] or ADH2 [KLMA_40220] or ADH3 [KLMA_80306] or ADH4 [KLMA_20158] or ADH4a [KLMA_20005] or SFA1 [KLMA_50315] or adh [KLMA_40624]

42. alcohol acetyltransferase (isobutyl alcohol)
   acetyl-CoA + isobutanol -> coenzyme A + isobutyl acetate  (cytoplasm)
   Genes: ATF1 [KLMA_30203]

43. isobutyl acetate-hydrolyzing esterase
   H2O + isobutyl acetate -> acetate + H+ + isobutanol  (cytoplasm)
   Genes: IAH1 [KLMA_20604]

44. aldehyde dehydrogenase (isobutyl alcohol, NAD)
   H+ + isobutyraldehyde + NADH -> isobutanol + NAD  (mitochondrion)
   Genes: ADH1 [KLMA_40102] or ADH2 [KLMA_40220] or ADH3 [KLMA_80306] or ADH4 [KLMA_20158] or ADH4a [KLMA_20005] or SFA1 [KLMA_50315] or adh [KLMA_40624]

45. aldehyde dehydrogenase (isobutyl alcohol, NADP)
   H+ + isobutyraldehyde + NADPH -> isobutanol + NADP(+)  (cytoplasm)
   Genes: ADH6 [KLMA_80339]

46. amylose[c]+phosphate[c]<=>D-glucose 1-phosphate[c]
   amylose + phosphate <-> D-glucose 1-phosphate  (cytoplasm)
   Genes: GPH1 [KLMA_20256]

47. ATP diphosphohydrolase (phosphate-forming), EC 3.6.1.5
   ATP + 2 H2O -> AMP + 2 H+ + 2 phosphate  (cytoplasm)
   Genes: YND1 [KLMA_50381]

48. ATP:1D-myo-inositol-5-diphosphate-pentakisphosphate phosphotransferase, EC 2.7.4.24
   5-diphospho-1D-myo-inositol pentakisphosphate + ATP -> 1D-myo-Inositol bisdiphosphate tetrakisphosphate + ADP  (cytoplasm)
   Genes: VIP1 [KLMA_40523]

49. ATP:NADH 2'-phosphotransferase, EC 2.7.1.86
   ATP + NADH -> ADP + H+ + NADPH  (mitochondrion)
   Genes: POS5 [KLMA_60357]

50. beta-D-fructose-2,6-bisphosphate 2-phosphohydrolase, EC 3.1.3.46
   beta-D-fructose 2,6-bisphosphate + H2O -> D-fructose 6-phosphate + phosphate  (cytoplasm)
   Genes: FBP26 [KLMA_50258] or KLMA_50193

51. bicarbonate[c]+H+[c]<=>carbon dioxide[c]+H2O[c]
   bicarbonate + H+ <-> carbon dioxide + H2O  (cytoplasm)
   Genes: NCE103 [KLMA_80142]

52. butanoate:NAD+ delta2-oxidoreductase, EC 1.3.1.31
   butanoic acid + NAD <-> 2-butenoate + H+ + NADH  (cytoplasm)
   Genes: KYE1 [KLMA_10458] or KYE1 [KLMA_10592]

53. carbonyl reductase, EC 1.1.1.146, 1.1.1.184, 1.3.1.20
   4-(N-nitrosomethylamino)-1-(3-pyridyl)-1-butanone + H+ + NADPH -> 4-(methylnitrosamino)-1-(3-pyridyl)-1-butanol + NADP(+)  (cytoplasm)
   Genes: SOU1 [KLMA_10783]

54. carbonyl reductase, EC 1.1.1.146, 1.1.1.184, 1.3.1.20
   4-(N-nitrosomethylamino)-1-(3-pyridyl)-1-butanone + H+ + NADPH -> 4-(methylnitrosamino)-1-(3-pyridyl)-1-butanol + NADP(+)  (mitochondrion)
   Genes: SOU1 [KLMA_10783]

55. S-(hydroxymethyl)glutathione:NADP+ oxidoreductase, EC 1.1.1.284
   NADP(+) + S-(hydroxymethyl)glutathione -> NADPH + S-formylglutathione  (mitochondrion)
   Genes: SFA1 [KLMA_50315] or adh [KLMA_40624]

56. crotonoyl-CoA[c]+H2O[c]<=>3-hydroxybutanoyl-CoA[c], EC 4.2.1.17
   crotonoyl-CoA + H2O <-> 3-hydroxybutanoyl-CoA  (cytoplasm)
   Genes: FOX2 [KLMA_70426]

57. CTP,CTP,ATP:tRNA cytidylyl,cytidylyl,adenylyltransferase, EC 2.7.7.72
   ATP + 2 CTP + tRNA precursor -> 3 diphosphate + tRNA with a 3 CCA end  (cytoplasm)
   Genes: CCA1 [KLMA_30295]

58. CTP:tRNA cytidylyltransferase, EC 2.7.7.72
   CTP + tRNA precursor -> diphosphate + tRNA with a 3 cytidine  (cytoplasm)
   Genes: CCA1 [KLMA_30295]

59. CTP:tRNA cytidylyltransferase, EC 2.7.7.72
   CTP + H+ + tRNA with a 3 cytidine -> diphosphate + tRNA with a 3 CC end  (cytoplasm)
   Genes: CCA1 [KLMA_30295]

60. ATP:tRNA adenylyltransferase, EC 2.7.7.72
   ATP + H+ + tRNA with a 3 CC end -> diphosphate + tRNA with a 3 CCA end  (cytoplasm)
   Genes: CCA1 [KLMA_30295]

61. D-fructose 1-phosphate[c]+H2O[c]=>D-fructose[c]+phosphate[c], EC 3.1.3.68
   D-fructose 1-phosphate + H2O -> D-fructose + 2 H+ + phosphate  (cytoplasm)
   Genes: DOG2 [KLMA_30398]

62. ATP:D-fructose 6-phosphotransferase, EC 2.7.1.1, 2.7.1.4
   ATP + D-fructose -> ADP + D-fructose 6-phosphate + H+  (cytoplasm)
   Genes: HXK1 [KLMA_60412]

63. D-Galactosyl-N-acetyl-D-galactosaminyl-(N-acetylneuraminyl)-D- galactosyl-D-glucosylceramide galactohydrolase, EC 3.2.1.23
   D-galactosyl-N-acetyl-D-galactosaminyl-(N-acetylneuraminyl)-D-galactosyl-D-glucosylceramide + H2O -> D-galactose + N-acetyl-D-galactosaminyl-(N-acetylneuraminyl)-D-galactosyl-D-glucosylceramide  (cytoplasm)
   Genes: LAC4 [KLMA_30009]

64. diphosphate phosphohydrolase;, EC 3.6.1.1
   diphosphate + H2O -> H+ + 2 phosphate  (cytoplasm)
   Genes: IPP1 [KLMA_60131] or PPA2 [KLMA_20062]

65. Dolichyl-diphosphooligosaccharide:protein-L-asparagine oligopolysaccharidotransferase, EC 2.4.1.119
   dolichyl diphosphooligosaccharide + protein asparagine <-> dolichyl diphosphate + glycoprotein with the oligosaccharide chain attached by N-glycosyl linkage to protein L-asparagine + H+  (cytoplasm)
   Genes: KLMA_50597 or OST1 [KLMA_20114] or OST2 [KLMA_80229] or OST3 [KLMA_80204] or OST6 [KLMA_40592] or STT3 [KLMA_30378] or WBP1 [KLMA_50390]

66. endopolygalacturonase
   H2O + pectin -> D-galacturonate  (extracellular)
   Genes: PGU1 [KLMA_10516]

67. Fe2+:NAD+ oxidoreductase;, EC 1.16.1.7
   H+ + 2 iron + NAD <-> 2 Fe3+ + NADH  (cytoplasm)
   Genes: CFL1 [KLMA_70104] or FRE1 [KLMA_60520] or FRE3 [KLMA_50020] or FRE3 [KLMA_70456] or FRE4 [KLMA_20008] or FRE8 [KLMA_60070]

68. ferrocytochrome-c:hydrogen-peroxide oxidoreductase, EC 1.11.1.5
   2 ferrocytochrome c + 2 H+ + hydrogen peroxide <-> 2 ferricytochrome c + 2 H2O  (mitochondrion)
   Genes: CCP1 [KLMA_50260]

69. G00140[c]+phosphatidylethanolamine[c]<=>diglyceride[c]+G00141[c]
   G00140 + phosphatidylethanolamine <-> diglyceride + G00141  (cytoplasm)
   Genes: GPI13 [KLMA_30302]

70. glutathione:NAD+ oxidoreductase, EC 1.8.1.7
   2 glutathione + NAD <-> glutathione disulfide + H+ + NADH  (mitochondrion)
   Genes: GLR1 [KLMA_10787]

71. Glycerone phosphate phosphohydrolase, EC 3.1.3.1, 3.1.3.2
   dihydroxyacetone phosphate + H2O -> glycerone + phosphate  (cytoplasm)
   Genes: KLMA_40003 or LTP1 [KLMA_80301] or PHO8 [KLMA_70377]

72. H2O[c]+steryl ester[c] => fatty acid[c]+sterol[c]
   H2O + steryl ester -> fatty acid + sterol  (cytoplasm)
   Genes: YEH2 [KLMA_30221]

73. homocitrate[c]<=>homoisocitrate[c]
   homocitrate <-> homoisocitrate  (cytoplasm)
   Genes: LYS4 [KLMA_30527]

74. L-Serine hydro-lyase (adding homocysteine), EC 4.2.1.22
   L-serine + selenohomocysteine -> H2O + L-selenocystathionine  (cytoplasm)
   Genes: CYS4 [KLMA_20288]

75. L-sorbitol dehydrogenase (L-sorbose-producing)
   L-glucitol + NAD -> H+ + L-sorbose + NADH  (cytoplasm)
   Genes: XYL2 [KLMA_70044]

76. L-Tryptophan:phenylpyruvate aminotransferase, EC 2.6.1.28
   keto-phenylpyruvate + L-tryptophan <-> indole-3-pyruvate + L-phenylalanine  (cytoplasm)
   Genes: ARO9 [KLMA_60423]

77. Lactose galactohydrolase, EC 3.2.1.23, 3.2.1.108
   H2O + lactose -> D-galactose + D-glucose  (cytoplasm)
   Genes: LAC4 [KLMA_30009]

78. NAD[c]+xylitol[c]<=>D-xylose[c]+H+[c]+NADH[c]
   NAD + xylitol <-> D-xylose + H+ + NADH  (cytoplasm)
   Genes: XYL1 [KLMA_10683]

79. NADH:quinone oxidoreductase, EC 1.6.5.2
   NADH + quinone -> H+ + hydroquinone + NAD  (mitochondrion)
   Genes: KLMA_10429 or NDE1 [KLMA_10695] or NDI1 [KLMA_10279]

80. NADH:ubiquinone oxidoreductase, EC 1.6.5.3
   H+ [cytoplasm] + NADH [cytoplasm] + ubiquinone-6 [mitochondrion] -> NAD [cytoplasm] + ubiquinol-6 [mitochondrion]
   Genes: NDE1 [KLMA_10695] or NDI1 [KLMA_10279]

81. NADH:ubiquinone oxidoreductase, EC 1.6.5.3
   H+ + NADH + ubiquinone-6 -> NAD + ubiquinol-6  (mitochondrion)
   Genes: NDE1 [KLMA_10695] or NDI1 [KLMA_10279]

82. NADPH:quinone oxidoreductase, EC 1.6.5.2
   NADPH + quinone -> H+ + hydroquinone + NADP(+)  (mitochondrion)
   Genes: KLMA_10429 or NDE1 [KLMA_10695] or NDI1 [KLMA_10279]

83. nitric oxide, NAD(P)H2:oxygen oxidoreductase, EC 1.14.12.17
   H+ + NADH + 2 nitric oxide + 2 oxygen -> NAD + 2 nitrate  (cytoplasm)
   Genes: YHB1 [KLMA_30024]

84. nitric oxide, NADPH2:oxygen oxidoreductase, EC 1.14.12.17
   H+ + NADPH + 2 nitric oxide + 2 oxygen -> NADP(+) + 2 nitrate  (cytoplasm)
   Genes: YHB1 [KLMA_30024]

85. O-acetyl-L-homoserine:methanethiol 3-amino-3-carboxypropyltransferase;, EC 2.5.1.49
   methanethiol + O-acetyl-L-homoserine -> acetate + H+ + L-methionine  (cytoplasm)
   Genes: MET17 [KLMA_10677]

86. L-methionine:thioredoxin-disulfide S-oxidoreductase [L-methionine (R)-S-oxide-forming], EC 1.8.4.14
   H2O + L-methionine + TRX1 disulphide <-> L-methionine (R)-S-oxide + TRX1  (cytoplasm)
   Genes: KLMA_40301

87. peroxisomal acyl-CoA thioesterase (4:0)
   butanoyl-CoA + H2O -> butyrate + coenzyme A + H+  (cytoplasm)
   Genes: TES1 [KLMA_60086]

88. phosphatidylcholine acylhydrolase, EC 3.1.1.5
   2 H2O + phosphatidylcholine -> 2 fatty acid + sn-glycero-3-phosphocholine  (cytoplasm)
   Genes: NTE1 [KLMA_50177] or PLB [KLMA_10260] or SPO1 [KLMA_30152]

89. Propanoate:CoA ligase (AMP-forming), EC 6.2.1.1, 6.2.1.17
   ATP + coenzyme A + propanoate -> AMP + diphosphate + H+ + propionyl-CoA  (cytoplasm)
   Genes: ACS1 [KLMA_30602] or ACS2 [KLMA_50533]

90. sn-glycerol 3-phosphate:quinone oxidoreductase, EC 1.1.5.3
   glycerol 3-phosphate + quinone -> dihydroxyacetone phosphate + 2 H+ + hydroquinone  (mitochondrion)
   Genes: GUT2 [KLMA_30722]

91. sn-glycerol 3-phosphate:ubiquinone oxidoreductase, EC 1.1.5.3
   glycerol 3-phosphate + ubiquinone-6 -> dihydroxyacetone phosphate + ubiquinol-6  (mitochondrion)
   Genes: GUT2 [KLMA_30722]

92. Spermidine:eIF5A-lysine 4-aminobutyltransferase (propane-1,3-diamine-forming), EC 2.5.1.46
   [eIF5A-precursor]-lysine + spermidine -> [eIF5A-precursor]-deoxyhypusine + H+ + trimethylenediamine  (cytoplasm)
   Genes: DYS1 [KLMA_70371]

93. dehydrospermidine:[enzyme]-lysine N-4-aminobutylidenetransferase, EC 2.5.1.46
   [eIF5A-precursor]-lysine + dehydrospermidine + 2 H+ <-> N-(4-aminobutylidene)-[eIF5A-precursor]-lysine + trimethylenediamine  (cytoplasm)
   Genes: DYS1 [KLMA_70371]

94. [eIF5A-precursor]-deoxyhypusine:NAD+ oxidoreductase, EC 2.5.1.46
   H+ + N-(4-aminobutylidene)-[eIF5A-precursor]-lysine + NADH <-> [eIF5A-precursor]-deoxyhypusine + NAD  (cytoplasm)
   Genes: DYS1 [KLMA_70371]

95. spermidine:NAD+ oxidoreductase, EC 2.5.1.46
   NAD + spermidine <-> dehydrospermidine + 4 H+ + NADH  (cytoplasm)
   Genes: DYS1 [KLMA_70371]

96. succinate:NAD+ oxidoreductase, EC 1.3.1.6
   fumarate + H+ + NADH -> NAD + succinate  (cytoplasm)
   Genes: KLMA_30274

97. thiamin diphosphatase
   2 H2O + TDP -> 3 H+ + 2 phosphate + thiamine  (extracellular)
   Genes: PHO3 [KLMA_20829]

98. thiamin phosphatase
   H2O + TMP -> 2 H+ + phosphate + thiamine  (extracellular)
   Genes: PHO3 [KLMA_20829]

99. UDP-glucose:D-glucose-6-phosphate 1-alpha-D-glucosyltransferase, EC 2.4.1.15
   D-glucose 6-phosphate + UDP-D-glucose <-> alpha,alpha-trehalose 6-phosphate + 3 H+ + UDP  (cytoplasm)
   Genes: TPS1 [KLMA_80317]

100. fatty-acid--CoA ligase (octanoate)
   ATP + coenzyme A + octanoate <-> AMP + diphosphate + octanoyl-CoA  (cytoplasm)
   Genes: FAA1 [KLMA_30088] or FAA2 [KLMA_70312]

101. peroxisomal acyl-CoA thioesterase
   H2O + octanoyl-CoA -> coenzyme A + H+ + octanoate  (cytoplasm)
   Genes: TES1 [KLMA_60086]

Genes: FOX2, KLMA_30357, DYS1, SAC1, YMR1, ATG15, KLMA_60413, KLMA_60415, KLMA_60426, LDH1, TGL2, TGL3, TGL4, ARG82, JHD1, CPA1, CPA2, URA2, MET1, YJU3, DGA1, CHA1, SDL1, CYS3, KLMA_80406, ECM31, FAT1, ADH1, ADH2, ADH3, ADH4, ADH4a, SFA1, adh, THI3, CAT2, YAT1, YAT2, PHO12, PHO3, FAA1, FAA2, MET22, ATF1, ADH6, GPH1, YND1, VIP1, HXK1, POS5, CCA1, FBP26, KLMA_50193, NCE103, KYE1, SOU1, DAO1, dao1, ARA1, ARA2, DOG2, LAC4, IPP1, PPA2, KLMA_50597, OST1, OST2, OST3, OST6, STT3, WBP1, PGU1, CFL1, FRE1, FRE3, FRE4, FRE8, CCP1, GPI13, GLR1, KLMA_40003, LTP1, PHO8, YEH2, LYS4, IAH1, KLMA_40301, CYS4, XYL2, ARO9, XYL1, KLMA_10429, NDE1, NDI1, YHB1, MET17, TES1, NTE1, PLB, SPO1, ACS1, ACS2, PDC1, PDB1, PDA1, DPH5, GUT2, ERG9, KLMA_30274, TPS1